Organism: Staphylococcus aureus (strain Mu3 / ATCC 700698)

Sub-pathway: CoA from (R)-pantothenate
Step 4 of 5: Phosphopantetheine adenylyltransferase, gene coaD (SAHV_1116), UniProt A7X140, EC 2.7.7.3
  (R)-4'-phosphopantetheine + ATP + H(+) = 3'-dephospho-CoA + diphosphate [RHEA:19801]
  Cofactors: Mg(2+)
  Location: Cytoplasm
  Function: Reversibly transfers an adenylyl group from ATP to 4'-phosphopantetheine, yielding dephospho-CoA (dPCoA) and pyrophosphate.
  Evidence for the pathway: by sequence model

Pathway: coenzyme A biosynthesis (cofactor biosynthesis) in Staphylococcus aureus (strain Mu3 / ATCC 700698).
